Interleukin (IL)-4 signaling sources (A) and targets (B)
The role of the IL-4 signaling pathway in traumatic nerve injuries. John M. Daines, et al. Neurorehabil Neural Repair. ;35(5):431-443. PMC8122057, F4

(A) Cell sources of IL-4 signaling include: Type 2 T-helper (TH2) cells, eosinophils, basophils, mast cells, natural killer (NK) T-cells, follicular T-helper cells, fibroblasts, and Schwann cells (SC). IL-4 signals via IL-4R, a complex of either the type I (IL-4Rα and γc) or type II (IL-4Rα and IL-13Rα1) chains. The type I receptor complex activates janus kinases (JAK), whereas type II (IL-13Rα1) activates tyrosine kinase 2 (TYK2) and JAKs, which in turn activate STAT-6 leading to dimerization and transmigration to the nucleus to transduce changes to response genes. (B) Cells of hematopoietic origin (i.e. macrophages, T-cells, B-cells) express both Type I and Type II IL-4 receptors, whereas non-hematopoietic cells (i.e. oligodendrocytes, Schwann cells, fibroblasts) only express the type II IL-4 receptor. This signaling promotes cell-specific gene expression, such as promoting M2 macrophage phenotypes. In non-hematopoietic cells specific to nerve, IL-4 signaling promotes myelination in oligodendrocytes, migration and remyelination in Schwann cells, and extracellular matrix (ECM) deposition and remodeling in fibroblasts.

Text mining of the figure suggests these Homo sapiens genes: IL4R, GATA3, AICDA, STAT6
Text mining of the figure suggests these Mus musculus genes: Aicda, sc, Stat6
